ACVR1 (Homo sapiens): relations recorded in INOH
These relations were computed from reaction records, so a cited paper may support only one of the underlying steps. Where INOH names a whole class, such as kinases, every member is listed, tested or not.

ACVR1 changes the state of AKT1 [PMID 13678960, 15996891, 16303314]; AKT2 [PMID 13678960, 15996891, 16303314]; AKT3 [PMID 13678960, 15996891, 16303314].
ACVR1 controls phosphorylation of AKT1 [PMID 15996891, 16303314]; AKT2 [PMID 15996891, 16303314]; AKT3 [PMID 15996891, 16303314].